Organism: Mus musculus

Receptors in cell-cell communication lists:
- Lpar1 (Lysophosphatidic acid receptor 1): listed by Baccin 2020, Cain 2020, CellTalkDB, LIANA mouse consensus, NicheNet v1, OmniPath ligrecextra, Skelly 2018; secreted ligand; curators' verdict: not expressed; PMID 9716487, 10908309, 12601009, 16051226
- Lpar2 (Lysophosphatidic acid receptor 2): listed by Baccin 2020, Cain 2020, LIANA mouse consensus, NicheNet v1, OmniPath ligrecextra, Skelly 2018; stimulation; secreted ligand; curators' verdict: not expressed; PMID 9525886, 16192275
- Lpar4 (Lysophosphatidic acid receptor 4): listed by Baccin 2020, Cain 2020, LIANA mouse consensus, NicheNet v1, OmniPath ligrecextra, Skelly 2018; stimulation; secreted ligand; curators' verdict: not expressed; PMID 12006486, 12724320
- Flt4 (Vascular endothelial growth factor receptor 3): listed by NicheNet v1; predicted
- Lrp5 (Low-density lipoprotein receptor-related protein 5): listed by NicheNet v1; predicted

Ligand: Liph
Protein name: Lipase member H